Organism: Arabidopsis thaliana

Receptors in cell-cell communication lists:
- AT2G23950: listed by PlantPhoneDB; from literature
- CLV2 (Receptor-like protein CLAVATA2): listed by PlantPhoneDB; from literature
- CRN (Inactive leucine-rich repeat receptor-like protein kinase CORYNE): listed by PlantPhoneDB; from literature

Ligand: CLE20
Protein name: CLAVATA3/ESR (CLE)-related protein 20